Relations of Homo sapiens CYP2C9 in Comparative Toxicogenomics Database, through Pathway Commons
This database curates links between chemicals and genes. Its gene-to-gene pairs are inferred by rule, often only because both genes are linked to the same chemical, so the cited papers may not show a direct effect.

CYP2C9 catalyses a step that follows the step catalysed by ALB [PMID 17618427, 21277363]; ALDH1A1 [PMID 10874126, 27793605]; ALDH1A2 [PMID 10862743, 10874126, 12547725, 16166285, 16368932, 16818722 and 4 more]; ALDH1A3 [PMID 10874126, 16207763, 16836633, 17473173, 17526768, 18831967 and 1 more]; CYP1A1 [PMID 28478157, 31629065]; CYP1A2 [PMID 21277363, 28478157, 31629065]; CYP1B1 [PMID 28478157, 31629065]; CYP26A1 [PMID 10874126, 18059332]; CYP26B1 [PMID 10874126, 29379198]; CYP2A13 [PMID 28478157, 31629065]; CYP2A6 [PMID 28478157, 31629065]; CYP2B6 [PMID 28478157, 31629065]; CYP2C18 [PMID 28478157, 31629065]; CYP2C19 [PMID 28478157, 31629065]; CYP2C8 [PMID 15155557, 17286541, 28478157, 31629065]; CYP2D6 [PMID 14557374, 23850985, 28478157, 29285606, 31629065]; CYP2E1 [PMID 28478157, 31629065]; CYP3A4 [PMID 12401345, 15155557, 24104198, 24246759, 25084468, 28478157 and 4 more]; CYP3A5 [PMID 28478157, 31629065]; CYP3A7 [PMID 28478157, 31629065]; ESR1 [PMID 21277363, 27273787]; FLG [PMID 22186153, 23545481, 24380925]; GSTP1 [PMID 12401345, 15155557, 24104198, 24246759, 25084468, 29555536 and 2 more]; HCAR2 [PMID 10874126, 16386710]; HCAR3 [PMID 10874126, 16386710].
CYP2C9 catalyses a step that follows the step catalysed by HMOX1 [PMID 10874126, 21660147]; MED25 [PMID 21277363, 27273787]; PPARG [PMID 10874126]; PTGDS [PMID 10874126, 16386710]; PTGS1 [PMID 10874126, 16386710]; RDH10 [PMID 10874126, 16982809]; SDR16C5 [PMID 10874126, 27793605]; SLC22A6 [PMID 12152005, 12388633, 12464242, 15289789, 17681167, 18694831 and 1 more]; SLC22A9 [PMID 12152005, 12388633, 12464242, 15289789, 17681167, 18694831 and 1 more]; SULT1A1 [PMID 29285606, 30120701]; VKORC1 [PMID 19408964, 20429590, 25986145, 27539372].
CYP2C9 catalyses a step that precedes the step catalysed by CYP26A1 [PMID 10874126, 12091498, 25492813]; CYP2C19 [PMID 23850985, 30500380]; CYP2C8; CYP2D6 [PMID 21277363]; CYP3A4 [PMID 21277363]; CYP3A5 [PMID 21277363]; GPX1 [PMID 8428933, 15184668, 25061110]; GPX2 [PMID 8428933, 25061110]; GSTP1 [PMID 12401345, 15155557, 15231573, 24104198, 24246759, 24552538 and 5 more]; GSTZ1 [PMID 1846734, 25061110]; MPO [PMID 12401345, 15155557, 24104198, 24246759, 25061110, 25084468 and 4 more]; NQO2 [PMID 12401345, 15155557, 24104198, 24246759, 25084468, 29281794 and 3 more]; SOD1 [PMID 19243126, 25061110]; SOD2 [PMID 22429591, 25061110]; TGFB1 [PMID 12675279, 28694203]; UGT1A1 [PMID 19408964, 25986145]; UGT1A10 [PMID 19408964, 25986145]; UGT2B15 [PMID 7835232, 23850985]; VKORC1 [PMID 25986145].
CYP2C9 changes the state of AKT1 [PMID 25061110, 30296409]; ALB [PMID 10506189, 19596536, 20435530, 20934417, 20956006, 20974553 and 5 more]; AMH [PMID 23545481, 29206197]; AMY1A [PMID 25061110, 32714076]; ANXA5 [PMID 14726986, 15094477, 16076491]; APP [PMID 22906069, 25061110, 25211009]; AR [PMID 12401345, 15155557, 15840436, 23545481, 24104198, 24246759 and 5 more]; AS3MT [PMID 25061110, 27721063]; ATM [PMID 25061110, 30296409]; ATP7A [PMID 21242307, 25061110]; ATP7B [PMID 21242307, 25061110]; BECN1 [PMID 20525898, 25061110]; BID [PMID 15799720, 16157298, 16243959, 16647178, 20138029, 21431366 and 1 more]; BRD4 [PMID 24759736, 25061110]; CASP3 [PMID 9989825, 10936186, 12672908, 14505808, 14726986, 14753751 and 40 more]; CASP7 [PMID 25061110, 34077701]; CASP9 [PMID 12626342, 15876423, 20878536, 25005833, 25061110, 25108166 and 3 more]; CAT [PMID 9733665, 32278787]; CAV1 [PMID 21705337, 25061110, 25512378]; CAVIN1 [PMID 21705337, 25061110]; CCL2 [PMID 18303122, 25061110, 26766292, 33491125]; CCL21 [PMID 25061110, 33491125]; CCL25 [PMID 25061110, 33491125]; CCL26 [PMID 25061110, 33491125]; CCL5 [PMID 21963154, 25061110].
CYP2C9 changes the state of CD59 [PMID 12361925, 17045307, 25061110]; CDH1 [PMID 18791180, 25061110]; CDH5 [PMID 24211779, 25061110]; CDKN1A [PMID 25061110, 29486183]; CEBPB [PMID 9378980, 25061110]; CKS1B [PMID 14726986, 15094477, 18371935]; CLU [PMID 21242307, 25061110]; CTNNB1 [PMID 24211779, 25061110]; CXCL1 [PMID 25061110, 33491125]; CXCL5 [PMID 25061110, 33491125]; CXCL6 [PMID 25061110, 33491125]; CXCL8 [PMID 8969274, 15337792, 19706323, 20302854, 20457211, 24759736 and 3 more]; CYCS [PMID 20525898, 25061110]; CYP1A2 [PMID 16243959, 32278787]; DKK4 [PMID 25061110, 33491125]; EDN1 [PMID 14623829, 20021702, 25061110]; EIF4E [PMID 9545260, 25061110]; EIF4EBP1 [PMID 9545260, 25061110]; ESR1 [PMID 14579009, 15840436, 23545481]; ESR2 [PMID 15840436, 16243959, 22989670, 23545481]; FGF2 [PMID 8849686, 25061110]; FGFR1 [PMID 8849686, 25061110]; FN1 [PMID 15086456, 25061110]; HCN4 [PMID 32234357]; HMGB1 [PMID 17513788, 25061110].
CYP2C9 changes the state of HMOX1 [PMID 21552291, 25061110]; HPRT1 [PMID 7508562, 22539617, 25061110]; HSPA1A [PMID 17513788, 25061110]; HTR2C [PMID 14726986, 15094477, 18083778]; ICAM1 [PMID 25061110, 28214884]; IKBKG [PMID 25061110, 30296409]; IL10 [PMID 12401345, 15155557, 24104198, 24246759, 25084468, 29555536 and 3 more]; IL18 [PMID 18951874, 25061110]; IL1B [PMID 25061110, 29274434]; IL1R1 [PMID 16354686, 25061110]; IL2 [PMID 12401345, 15155557, 24104198, 24246759, 25084468, 29555536 and 3 more]; IL22 [PMID 25061110, 33491125]; IL4 [PMID 12401345, 15155557, 24104198, 24246759, 25084468, 29555536 and 3 more]; IL6 [PMID 9378980, 10022265, 12401345, 15155557, 19457452, 19706323 and 13 more]; IL6ST [PMID 25061110, 33491125]; INS [PMID 9032110, 9568693, 23850985]; KCNH2 [PMID 14726986, 15094477, 15272206]; KDM5A [PMID 32234357]; KEAP1 [PMID 25061110, 25742418]; LHB [PMID 25061110, 33491125]; MAP2K7 [PMID 25061110, 28939911]; MAP3K5 [PMID 25061110, 28939911]; MDM2 [PMID 21552291, 25061110]; MED1 [PMID 15650019, 23545481]; MIF [PMID 25061110, 33491125].
CYP2C9 changes the state of MMP2 [PMID 15531749, 25061110]; MMP9 [PMID 15531749, 25061110]; MTOR [PMID 25061110, 30296409]; MYD88 [PMID 16354686, 25061110]; NCOA1 [PMID 15650019, 23545481]; NFE2L2 [PMID 24866057, 25061110, 29486183]; NFKB1 [PMID 9378980, 9973483, 10022265, 11961005, 25061110]; NFKBIA [PMID 21347231, 25061110]; NOS3 [PMID 19105596, 25061110]; NOTCH1 [PMID 25061110, 25108166, 32234357]; NR1I2 [PMID 15650019, 20735727, 23545481, 25986145, 27539372]; NR3C1 [PMID 12401345, 15155557, 24104198, 24246759, 25084468, 29555536 and 3 more]; ORM1 [PMID 8946472, 25986145]; PARP1 [PMID 14505808, 15228596, 15876423, 16243959, 18977016, 19557877 and 14 more]; PGR [PMID 14579009, 23545481]; PIK3C3 [PMID 20525898, 25061110]; PPARA [PMID 23545481, 23843199]; PPARG [PMID 22186153, 23545481, 23843199, 30085373]; PTK2 [PMID 11181820, 11329530, 12177198, 12472888, 12642403, 14505808 and 56 more]; RAF1 [PMID 16862215]; RARG [PMID 10874126, 30639747]; RB1 [PMID 16862215]; RELA [PMID 9378980, 9973483, 10022265, 11961005, 24759736, 25061110]; RXRA [PMID 10874126, 23545481, 23843199, 30639747]; RXRB [PMID 23545481, 23843199].
CYP2C9 changes the state of RXRG [PMID 23545481, 23843199]; SELE [PMID 25061110, 28214884]; SHBG [PMID 22186153, 23545481, 24945889]; SIRT1 [PMID 25061110, 25512378]; SLC6A4 [PMID 14726986, 15094477, 16272152]; SOD1 [PMID 15096637, 15620721, 25061110, 31162603]; SP1 [PMID 19105596, 25061110]; SPP1 [PMID 25061110, 33491125]; SREBF2 [PMID 18032389, 25061110]; THRB [PMID 16243959, 18584933]; TNF [PMID 7539275, 11726202, 12401345, 15155557, 19926933, 23691207 and 10 more]; TNFRSF1A [PMID 15550384, 25061110, 33491125]; TNFSF13B [PMID 25061110, 33491125]; TOP2A [PMID 16243959, 22218491]; TP53 [PMID 15242773, 21552291, 25061110]; TRAF6 [PMID 16354686, 25061110]; TSHB [PMID 22186153, 23545481, 29734584]; UGT1A1 [PMID 25393417, 25986145]; UGT1A3 [PMID 25393417, 25986145]; UGT1A7 [PMID 25393417, 25986145]; UGT1A9 [PMID 25393417, 25986145]; UGT2B17 [PMID 25393417, 25986145]; UGT2B7 [PMID 19408964, 20429590, 25393417, 25986145, 27539372]; VCAM1 [PMID 25061110, 28214884]; VDAC1 [PMID 20937774, 25061110, 28343033].
CYP2C9 changes the state of VDAC2 [PMID 25061110, 29229420]; VEGFA [PMID 19910455, 25061110]; VKORC1 [PMID 25986145, 29581108]; VKORC1L1 [PMID 25986145, 29581108]; XBP1 [PMID 23885834, 25061110].
CYP2C9 controls consumption of 17alpha-ethynylestradiol [PMID 15304426]; 2-nitroanisole [PMID 21218109]; 4,4'-sulfonyldiphenol [PMID 27213244]; 4-[(1E)-1,2-diphenylbut-1-en-1-yl]phenol [PMID 29285606]; 4-isopropylphenol [PMID 23470418]; Ancriviroc [PMID 16012074]; Auriculasin [PMID 31515991]; Bufuralol [PMID 9429232]; Marrubiin [PMID 34431289]; N,N-Didesmethyltamoxifen [PMID 29285606]; N-Desmethyltamoxifen [PMID 29285606]; Notopterol [PMID 32198085]; Sudan I [PMID 17159775]; Thiocoraline [PMID 15122071]; acenaphthylene [PMID 25642975]; acenocoumarol [PMID 11918509, 16878445]; aconitine [PMID 21277363]; afimoxifene [PMID 29285606]; all-trans-retinoic acid [PMID 10874126]; arachidonic acid [PMID 12675279]; benfuracarb [PMID 24016712]; benzbromarone [PMID 18020424, 21321060]; bisphenol A [PMID 23470418]; bisphenol F [PMID 23470418]; bortezomib [PMID 15764713].
CYP2C9 controls consumption of bromfenac [PMID 31815452]; carbamazepine [PMID 15286053]; carfentanil [PMID 33652071]; celecoxib [PMID 17681167, 19082874]; chlorpyrifos [PMID 16190164]; clopidogrel [PMID 17900275, 19170597]; clozapine [PMID 18809730]; coumarin [PMID 15196988, 15665333, 17849045]; coumarins [PMID 14557374]; cumene hydroperoxide [PMID 17478480]; cyclophosphamide [PMID 11377097, 24819615]; dapsone [PMID 12920490]; diazinon [PMID 11708902]; diaziquone [PMID 25061110]; dibenz[a,h]anthracene [PMID 8638931]; diclofenac [PMID 9110362, 9241660, 9698079, 10975605, 10991840, 11455026 and 35 more]; dimemorfan [PMID 19593786]; diquat [PMID 25061110]; dodecanoic acid [PMID 9241660, 11455026]; ellipticine [PMID 22917556]; felbamate [PMID 35786679]; fimasartan [PMID 29596975]; fluoxetine [PMID 14726986]; flurbiprofen [PMID 9698079, 11901091, 15130760, 15955872, 18378563, 19082874 and 2 more]; glipizide [PMID 10208645].
CYP2C9 controls consumption of ibuprofen [PMID 12152005, 12464242, 15289789, 17681167, 18694831, 37406757]; irbesartan [PMID 12359989]; isocarbophos [PMID 24752505]; lansoprazole [PMID 8627562, 12975331]; laropiprant [PMID 17132765]; losartan [PMID 10197301, 19082874, 19715737, 20405111, 20716633, 21321060 and 1 more]; mefenamic acid [PMID 12464242, 25372302, 33259822]; methoxychlor [PMID 9733665, 12167570, 15486075]; mono(2-ethylhexyl) phthalate [PMID 22186153, 23545481]; naproxen [PMID 11901091, 12464242, 15130760, 16081671, 17681167]; nateglinide [PMID 16042675, 18159128]; nimesulide [PMID 26524229]; paraquat [PMID 25061110]; parathion [PMID 17079358]; perazine [PMID 11026737]; phencyclidine [PMID 16782764]; phenobarbital [PMID 17304159]; phenprocoumon [PMID 19082874]; phenytoin [PMID 2025243, 9110362, 9860067, 10208645, 10510154, 10850388 and 18 more]; piroxicam [PMID 11901091, 12464242, 17681167]; propranolol [PMID 19853591]; sertraline [PMID 15547048]; sulfadiazine [PMID 15843491]; sulfaphenazole [PMID 17702393, 19309152]; tamoxifen [PMID 29285606].
CYP2C9 controls consumption of ticlopidine [PMID 19170597]; tienilic acid [PMID 12464242, 21321060, 22329513]; tolbutamide [PMID 2025243, 2827463, 3032244, 9004453, 9110362, 9170147 and 29 more]; torasemide [PMID 9110362, 19082874]; triflumuron [PMID 31082524]; valproic acid [PMID 16945988, 20602621]; valsartan [PMID 34998819]; voriconazole [PMID 15914520]; warfarin [PMID 9241660, 9522436, 9698079, 10613612, 11307788, 11455026 and 22 more].
CYP2C9 controls expression of IL1B [PMID 15576237].
CYP2C9 controls production of 1,1,1-Trichloro-2-(4-hydroxyphenyl)-2-(4-methoxyphenyl)ethane [PMID 9733665]; 1,4-naphthoquinone [PMID 16243959]; 1-naphthol [PMID 16243959]; 14,15-Epoxy-5,8,11-eicosatrienoic acid [PMID 12675279]; 2-n-Propyl-4-pentenoic acid [PMID 16945988]; 4'-hydroxydiclofenac [PMID 12401345, 15155557, 24104198, 24246759, 25084468, 29555536 and 2 more]; 4-Hydroxyvalproic acid [PMID 16945988]; 4-hydroxy-3-(2-hydroxy-3-oxo-1-phenylbutyl)-2H-chromen-2-one [PMID 27539372]; 4-hydroxy-3-[1-(4-hydroxyphenyl)-3-oxobutyl]-2H-chromen-2-one [PMID 27539372]; 4-hydroxycyclophosphamide [PMID 12629583, 24819615]; 4-hydroxyphenytoin [PMID 16359177, 33961833]; 4-hydroxytolbutamide [PMID 2025243, 15155557]; 5-Hydroxyvalproic acid [PMID 16945988]; 7-Hydroxywarfarin [PMID 19408964, 20429590, 25986145, 27539372]; 8,9-epoxyeicosatrienoic acid [PMID 12675279]; N-desmethylclozapine [PMID 18809730]; aconitine; all-trans-4-hydroxyretinoic acid [PMID 10874126]; all-trans-4-oxoretinoic acid [PMID 10874126]; fluoxetine [PMID 14726986, 15094477]; hydrogen peroxide [PMID 25061110]; mono(2-ethyl-5-hydroxyhexyl) phthalate [PMID 22186153, 23545481]; mono(2-ethyl-5-oxohexyl) phthalate [PMID 22186153, 23545481]; mono(5-carboxy-2-ethylpentyl) phthalate [PMID 23545481]; phthalic acid [PMID 23545481].
CYP2C9 controls production of tolbutamide [PMID 23850985]; trans-1,2-dihydronaphthalene-1,2-diol [PMID 16243959]; warfarin [PMID 25986145].
CYP2C9 has its expression controlled by ESR1 [PMID 27273787]; HNF4A; IL1B [PMID 15382119]; JUND [PMID 24830941]; MED25 [PMID 27273787]; NCOA6 [PMID 21292004]; NR1I2 [PMID 14600250, 20735727]; NR1I3 [PMID 21768169]; SULT2A1 [PMID 16267138]; TGFB1 [PMID 35366062].
CYP2C9 has its state changed by ADCYAP1 [PMID 19926922, 21768169]; ADCYAP1R1 [PMID 19926922, 21768169]; ADIPOQ [PMID 19081562, 21768169]; AKR1C3 [PMID 19010312, 20036328, 21768169]; AKR1C4 [PMID 21570127, 21768169]; BMP15 [PMID 21768169, 22366471]; BMP2 [PMID 20639315, 21768169, 23313114]; CGA [PMID 19501113, 20378682, 20926582, 21768169, 22451503]; CGB3 [PMID 8263139, 16085667, 18191855, 18832102, 19368227, 19541795 and 13 more]; CGB5 [PMID 8263139, 16085667, 18191855, 18832102, 19368227, 19541795 and 13 more]; CGB8 [PMID 8263139, 16085667, 18191855, 18832102, 19368227, 19541795 and 13 more]; COMT [PMID 15288375, 21768169]; CRH [PMID 17170093, 21768169]; CX3CL1 [PMID 18292196, 21768169]; CYP11A1 [PMID 11502818, 15819722, 21768169]; CYP19A1 [PMID 9435150, 16024248, 16030167, 16054388, 16569475, 21259292 and 4 more]; CYP1A1 [PMID 21768169, 31374317]; CYP2C19 [PMID 9714305, 21768169]; CYP3A4 [PMID 15039296, 16035367, 20429590, 24246759]; ESR1 [PMID 16061840, 21768169]; ESRRA [PMID 20351196, 21768169]; F2 [PMID 21768169, 22207716]; F2R [PMID 21768169, 22207716]; F2RL3 [PMID 21768169, 22207716]; FGF8 [PMID 21768169].
CYP2C9 has its state changed by FGF9 [PMID 21768169, 22798350, 22872763]; FSHB [PMID 8263139, 17028438, 17099214, 17656051, 18325989, 18511507 and 23 more]; GDF9 [PMID 21768169, 22366471]; GNRH1 [PMID 19261682, 21768169]; GSTA1 [PMID 21768169, 23650189]; GSTA3 [PMID 18426392, 21768169, 23650189]; GSTP1 [PMID 15039296, 24246759]; HSD17B1 [PMID 16054388, 18855374, 21768169]; HSD17B12 [PMID 16166196, 17280614, 17641292, 21768169]; HSD17B2 [PMID 16054388, 21768169]; HSD17B4 [PMID 16054388, 21768169]; HSD17B7 [PMID 16054388, 21768169]; HSD3B1 [PMID 16054388, 21768169]; IGF1 [PMID 17656051, 19081562, 21239528, 21315524, 21768169, 21885231 and 4 more]; IGF2 [PMID 21768169, 24055520]; LEP [PMID 19849856, 21768169]; LEPR [PMID 19849856, 21768169]; LHB [PMID 8263139, 16740971, 17154301, 19394185, 19617652, 19926922 and 9 more]; NAMPT [PMID 21768169, 23315983]; NOG [PMID 20639315, 21768169]; NR5A1 [PMID 20045459, 21768169]; PAEP [PMID 15852231, 21768169]; PAPPA [PMID 20130263, 21768169]; POMC [PMID 19489000, 21332028, 21768169]; PRL [PMID 2943108, 12650681, 21768169].
CYP2C9 has its state changed by RAD50 [PMID 21520325, 21768169]; SLC22A6 [PMID 12388633, 15039296]; SLC22A9 [PMID 12388633, 15039296]; SMAD2 [PMID 21768169]; SMAD3 [PMID 21768169]; SULT1E1 [PMID 21768169]; TGFB1 [PMID 18511507, 18635743, 21768169]; TNF [PMID 16030167, 16891052, 19092986, 21768169]; VIP [PMID 19926922, 21768169].
CYP2C9 is affected by (-)-maackiain [PMID 29753067]; (E,E)-germacrone [PMID 23850985]; (S)-naringenin [PMID 21053930, 29753067]; 1-naphthyl isothiocyanate [PMID 27344345]; 17beta-estradiol [PMID 21768169, 22837389, 27273787]; 2,3,7,8-tetrachlorodibenzodioxine [PMID 16985168]; 2-(2-amino-3-methoxyphenyl)chromen-4-one [PMID 24830941]; 2-tert-butylhydroquinone [PMID 24830941]; 3,3',5-triiodo-L-thyronine [PMID 14557374]; 4-Hydroxy-N-desmethyltamoxifen [PMID 29285606]; 4-[(1E)-1,2-diphenylbut-1-en-1-yl]phenol [PMID 29285606]; 4-hydroxy-3-(2-hydroxy-3-oxo-1-phenylbutyl)-2H-chromen-2-one [PMID 20429590, 20735727]; 4-hydroxy-3-[1-(4-hydroxyphenyl)-3-oxobutyl]-2H-chromen-2-one [PMID 20429590, 20735727]; 4-methylimidazole [PMID 16081671]; 5,7-dihydroxy-4'-methoxyflavone [PMID 21053930]; 5-Hydroxyflavone [PMID 21053930]; 5-methoxyindole [PMID 18420780]; 5-methyltryptamine [PMID 26599973]; 7-Hydroxywarfarin [PMID 20429590]; 7-hydroxyflavone [PMID 21053930, 29753067]; 8'-apo-beta,psi-caroten-8'-al [PMID 17034753]; AB-Fubinaca [PMID 33050066]; Aloe emodin [PMID 33438235]; Auriculasin [PMID 31515991]; Avasimibe [PMID 15333513, 19202563].
CYP2C9 is affected by CGP 52608 [PMID 28238834]; Carnosol [PMID 34592323]; Cisapride [PMID 15306208]; Eicosapentaenoic Acid [PMID 16978661]; Glyphosate [PMID 20183062]; HET0016 [PMID 11375247]; Icaritin [PMID 29753067]; Isradipine [PMID 27732883]; Licochalcone A [PMID 26100226]; Luteolin 7-methyl ether [PMID 34843882]; Melarsoprol [PMID 11124226]; Methysticin [PMID 16033948, 35583123]; N(alpha)-methyl-L-tryptophan [PMID 31054353]; N,N-diethyl-m-toluamide [PMID 27091632]; N-acetyl-L-cysteine [PMID 31815452]; NADP [PMID 35583123]; O-methyleugenol [PMID 32234424]; Omeprazole [PMID 15258107]; Resveratrol [PMID 18420780, 20716633, 23557933, 30394306]; Rhein [PMID 27633141, 33438235]; Rosiglitazone [PMID 31233785]; Shikonin [PMID 28941798]; Tenofovir [PMID 17162464]; Thioctic Acid [PMID 24120545]; acetone [PMID 10611138].
CYP2C9 is affected by acetonitrile [PMID 10611138]; adefovir [PMID 17162464]; adefovir pivoxil [PMID 17162464]; aflatoxin B1 [PMID 20106945, 21994236, 27153756]; alizarin [PMID 33438235]; all-trans-retinoic acid [PMID 16985168, 18420780]; alpha-linolenic acid [PMID 16978661]; alpha-naphthoflavone [PMID 21053930]; amiodarone [PMID 14557374, 16081671, 16449812, 36586010]; amodiaquine [PMID 11124226]; andrographolide [PMID 19041297]; anthra[1,9-cd]pyrazol-6(2H)-one [PMID 24830941]; anthracene-1,8,9-triol [PMID 33438235]; apigenin [PMID 21053930, 29753067]; arachidonic acid [PMID 16978661]; aristolochic acid A [PMID 33212167]; atazanavir sulfate [PMID 33819548]; baicalein [PMID 21053930, 29753067]; barnidipine [PMID 10805063]; benidipine [PMID 10805063, 27732883]; benzbromarone [PMID 10613612, 15955872, 16081671]; benzo[a]pyrene [PMID 32234424]; beta-carotene [PMID 17034753]; beta-naphthoflavone [PMID 16985168, 21053930, 33263786]; bilirubin IXalpha [PMID 15382119].
CYP2C9 is affected by biochanin A [PMID 26278343]; bisphenol A [PMID 26196221, 27273787]; butanal [PMID 26079696]; butyric acid [PMID 37414240]; cadmium atom [PMID 11551516]; calciol [PMID 11991950, 18420780]; cannabidiol [PMID 24667653]; capsaicin [PMID 22375877]; carbamazepine [PMID 17112801, 19202563]; chenodeoxycholic acid [PMID 33819548]; chlorpromazine [PMID 15135088]; chrysin [PMID 21053930]; chrysophanol [PMID 27633141]; cimetidine [PMID 19909766]; clofibric acid [PMID 15802389]; clothianidin [PMID 32201337]; clotrimazole [PMID 16081671, 19202563]; clozapine; cocaine [PMID 16188404]; corticosterone [PMID 35301062]; cyclodextrin [PMID 15665498]; cyclosporin A [PMID 20106945, 27989131, 33819548]; cylindrospermopsin [PMID 30905859]; cypermethrin [PMID 18420780, 22310298]; cyproconazole [PMID 21251949].
CYP2C9 is affected by dabrafenib [PMID 34780725]; daidzein [PMID 18420780, 29753067]; dapsone [PMID 11124226, 15130760]; delavirdine [PMID 11225565]; deltamethrin [PMID 22310298]; deoxycholic acid [PMID 33819548]; desipramine [PMID 15135088]; dexamethasone [PMID 15802389, 19202563]; diarylheptanoid [PMID 23850985]; diclofenac [PMID 15135088, 15802386, 18420780]; diclofenamide [PMID 14557374]; difenoconazole; dihydrocapsaicin [PMID 22375877]; dihydroergotamine [PMID 18420780]; dimethyl sulfoxide [PMID 35366062]; diniconazole; dioscin [PMID 29990575]; diosmetin [PMID 28867436]; dioxygen [PMID 19695866]; docosahexaenoic acid [PMID 16978661]; econazole; efavirenz [PMID 11225565]; emodin [PMID 27633141, 33438235]; enilconazole [PMID 32201337]; estropipate [PMID 14557374].
CYP2C9 is affected by ethanol [PMID 31059573, 35301062]; felodipine [PMID 27732883]; fenitrothion [PMID 20183062, 22634058]; fenvalerate [PMID 22310298]; fipronil [PMID 27091632]; flavanone [PMID 21053930]; flavone [PMID 21053930]; flavonol [PMID 21053930]; fluconazole [PMID 15328084, 15843491, 16081671, 16556082, 17580253, 18378563 and 1 more]; fluphenazine [PMID 15135088]; flurbiprofen; fluvastatin [PMID 16081671]; galangin [PMID 21053930]; genistein [PMID 21053930, 29753067]; glutathione [PMID 31815452]; glycochenodeoxycholic acid [PMID 33819548]; glycocholic acid [PMID 33819548]; glycodeoxycholic acid [PMID 33819548]; hesperetin [PMID 29753067]; hyperforin [PMID 14600250, 15100173, 24259679]; ibuprofen [PMID 16081671]; irinotecan [PMID 11901092]; isoliquiritigenin [PMID 29753067]; isoproturon [PMID 18420780]; ivermectin [PMID 18420780].
CYP2C9 is affected by kaempferol [PMID 21053930, 29753067]; ketoconazole [PMID 14709627, 15618748, 16081671, 16556082, 16608920, 18420780 and 1 more]; lansoprazole [PMID 15258107]; lead(0) [PMID 19921347]; leflunomide [PMID 30364229]; linoleic acid [PMID 16978661]; liquiritigenin [PMID 29753067]; luteolin [PMID 29753067]; malathion [PMID 20183062, 22634058]; mangiferin [PMID 22815239]; manidipine [PMID 10805063]; methotrexate [PMID 24449571]; methoxsalen [PMID 18420780]; methoxychlor [PMID 18420780]; miconazole [PMID 15328084, 16081671, 33961833]; myricetin [PMID 29753067]; naphthalene [PMID 20500019]; naringin [PMID 21053930]; nefazodone [PMID 33819548]; nicardipine [PMID 10805063, 15863898]; niclosamide [PMID 11124226, 14557374]; obeticholic acid [PMID 27939613]; ochratoxin A [PMID 21834667]; okanin [PMID 29753067]; oxalic acid [PMID 37414240].
CYP2C9 is affected by paclitaxel [PMID 19202563, 19909766]; pantoprazole [PMID 15258107]; paracetamol [PMID 22230336, 29067470, 33819548]; parathion [PMID 26196221]; pedalitin [PMID 29753067]; penconazole; pentamidine [PMID 11124226]; perfluorooctane-1-sulfonic acid [PMID 21964418]; phenobarbital [PMID 15629111, 15802389, 16608920, 19118567, 19202563, 19328226 and 4 more]; phenthoate [PMID 22634058]; phenytoin [PMID 14600250, 19202563]; picoxystrobin [PMID 23611293]; piroxicam [PMID 16081671]; poly(styrene) [PMID 19909766]; potassium hexacyanoferrate(3-) [PMID 35583123]; profenofos [PMID 22634058]; progesterone [PMID 21768169]; propanal [PMID 26079696]; pyrimethamine [PMID 11124226]; quercetin [PMID 18420780, 21053930, 21632981, 24120545, 29753067]; quinine [PMID 11124226, 16081671]; rifampicin [PMID 14600250, 14709624, 14722322, 15629111, 15802389, 15919766 and 22 more]; ritonavir [PMID 11918509, 19202563]; rubiadin [PMID 33438235]; sertraline [PMID 16081671].
CYP2C9 is affected by silibinin [PMID 15155549]; silicon dioxide [PMID 25895662]; simvastatin [PMID 22594507]; sirolimus [PMID 25929522]; sitaxentan [PMID 23721565]; sodium arsenite [PMID 29301061]; sophoranone [PMID 29753067]; sorafenib [PMID 33556367]; sporidesmin A [PMID 28193462]; steviol; stevioside [PMID 28887089]; sulfaphenazole [PMID 10828259, 10991840, 11377097, 12464242, 12467917, 12569440 and 27 more]; sulfinpyrazone [PMID 16081671]; tamoxifen [PMID 29285606]; tartrazine [PMID 33819548]; tebuconazole; teriflunomide [PMID 30364229]; thiabendazole [PMID 11124226]; thiacloprid [PMID 32201337]; thioridazine [PMID 15135088]; ticlopidine [PMID 21915887]; tienilic acid [PMID 15860655, 16049126, 31854189, 33438235]; tolbutamide [PMID 16081671]; trans-cinnamic acid [PMID 15072549]; tranylcypromine [PMID 24120545].
CYP2C9 is affected by triclosan [PMID 29849464]; troglitazone [PMID 12642470]; tryptamines [PMID 26599973]; valproic acid [PMID 25084468, 29154799, 29501571]; voriconazole [PMID 15328084, 15914520, 16556082]; warfarin [PMID 16081671, 18420780, 20735727]; zafirlukast [PMID 15370959, 16081671]; zoledronic acid [PMID 24714768].
CYP2C9 is in a complex with FOS; FOXO1; HNF4A; JUND; NCOA1; NR1I3; RORA.